PpGpp biosynthesis in Proteus mirabilis (strain HI4320)

Class: Purine metabolism

Sub-pathway: ppGpp from GTP
Step 2 of 2: Guanosine-5'-triphosphate,3'-diphosphate pyrophosphatase, gene gppA (PMI3311), UniProt B4F1V2, EC 3.6.1.40
  guanosine 3'-diphosphate 5'-triphosphate + H2O = guanosine 3',5'-bis(diphosphate) + phosphate + H(+) [RHEA:13073]
  Function: Catalyzes the conversion of pppGpp to ppGpp. Guanosine pentaphosphate (pppGpp) is a cytoplasmic signaling molecule which together with ppGpp controls the 'stringent response', an adaptive process that allows bacteria to respond to amino acid starvation, resulting in the coordinated regulation of numerous cellular activities.
  Evidence for the pathway: by sequence model
